# EXOC7
Organism: Homo sapiens
Identifier: Q9UPT5
Protein name: Exocyst complex component 7

Regulation collected from pathway and interaction resources:
1. MAPK1 (Mitogen-activated protein kinase 1) activates EXOC7 [HPRD, PhosphoSite, REACH, SIGNOR, Sparser, iPTMnet, phosphoELM; PMID 22595671, 30917119]
2. MAPK3 (Mitogen-activated protein kinase 3) acts on EXOC7 [HPRD, PhosphoSite, iPTMnet, phosphoELM; PMID 22595671]
3. RHOQ (Rho-related GTP-binding protein RhoQ) activates EXOC7 [HPRD, KEGG, Lit-BM-17, SIGNOR, Wang; PMID 12687004]
4. Signalling regulators without a cited paper, each inhibits EXOC7: CDC42, IQGAP1 [Wang]
5. Phosphorylation at Ser250 by MAPK1 [HPRD, PhosphoSite, REACH, SIGNOR, Sparser, phosphoELM; PMID 22595671, 30917119]; MAPK3 [HPRD, PhosphoSite, phosphoELM]
6. Binding partners, no direction known: AKTIP [HPRD, SPIKE; PMID 16169070]; CCDC85B [HPRD, SPIKE; PMID 16189514]; CDC5L [HINT, Lit-BM-17; PMID 20467437, 17043677]; DTNBP1 [HINT, Lit-BM-17; PMID 33961781, 17043677, 26186194]; EXOC4 [HINT, HPRD; PMID 12738960, 21241894, 12687004]; HGS [HPRD, IntAct, SPIKE; PMID 16189514, 25416956, 16713569]; IFT20 [HINT, HPRD, IntAct, SPIKE; PMID 33961781, 16189514, 25416956]; KXD1 [HINT, HPRD, HuRI, IntAct; PMID 33961781, 16189514]; PRPF19 [HINT, HPRD, Lit-BM-17, SPIKE; PMID 21639856, 16189514]; RTN4IP1 [HPRD, SPIKE; PMID 16189514]; USHBP1 [HPRD, HuRI, SPIKE; PMID 16189514, 16713569]; ZC3H14 [HPRD, SPIKE; PMID 16189514, 17145710]

Intercellular roles and location: intracellular, plasma membrane